Pathway figure: Apoptin Overexpression Efficiently Amplified Cytotoxic Effects of PI3K Inhibition Using BKM120 in Lymphoblastic Leukemia Cell Lines
Paper: Apoptin Overexpression Efficiently Amplified Cytotoxic Effects of PI3K Inhibition Using BKM120 in Lymphoblastic Leukemia Cell Lines. Ali Anjam-Najmedini, et al. Adv Pharm Bull. 2022 May;12(3):613-622. PMC9348544, F6
Candidate Homo sapiens genes, from OCR of the figure and alias matching: BAX, BCL2, MCL1, AKT1, AKT2, AKT3, PIK3CA, PIK3CB, PIK3CD, PIK3CG, PIK3R3, PIK3R4, PIK3R5, PIK3R6, PIK3R1, PIK3R2

Caption: Previous studies showed that the aberrant activation of the PI3K signaling pathway in most of the hematologic malignant cells is associated with the maintenance of leukemic cells survival and proliferation. , Accordingly, it has been widely shown that when this axis is blocked in leukemic cells, the ability of the cells to survive and proliferate would be diminished significantly. - However, despite a favorable anti-leukemic effect, one reason that restricts the application of the PI3K inhibitors in human leukemia is due to their short-term response given to the acquisition of resistance. BKM120, a well-known pan-PI3K inhibitor, has shown to have promising anti-leukemic effects in a wide range of hematologic malignant cell lines. - The results of the previous study indicated that as compared to acute myeloid leukemia cell lines, the survival of pre-B ALL-derived Nalm-6 cells reduced at the higher concentrations of the inhibitor. Several mechanisms have been proposed for this differential response; however, the precise mechanism responsible for this phenomenon has not yet been elucidated. To the best of our knowledge, no study has addressed the effect of apoptin overexpression on the anti-leukemic properties of BKM120 and we reported for the first time that apoptin overexpression in Nalm-6 cells could remarkably robust the anti-tumor activity of BKM120, while reduced its concentrations (). This finding, which was further confirmed in another cell line, suggested that probably the overexpression of apoptosis-related genes could be a probable mechanism through which the resistance to PI3K inhibitors could be bypassed. Moreover, we found that through overexpression of apoptin, the ability of the lower concentration of BKM120 (2 µM) was significantly increased to halt the transition of the cells from Sub-G1 phase of the cell cycle, at least partly, through up-regulation of Bax.
